A KEGG ortholog group

Pathways:
* Central carbon metabolism in cancer (map05230)

Functional classification:
* KEGG Orthology (KO) > Brite Hierarchies > Protein families: signaling and cellular processes > Transporters
* Transporters > Solute carrier family (SLC) > SLC16: Monocarboxylate transporter
* Transporters > Major facilitator superfamily (MFS) > Organic acid transporters > Monocarboxylate transporter (MCT) family

Name of this ortholog: MFS transporter, MCT family, solute carrier family 16 (monocarboxylic acid transporters), member 3
KEGG ortholog K08180
Symbol: SLC16A3

Genes in model organisms:
* Homo sapiens (human): SLC16A3
* Mus musculus (house mouse): Slc16a3
* Rattus norvegicus (rat): Slc16a3
* Danio rerio (zebrafish): slc16a3b, slc16a3a

Cross-references:
* TC: 2.A.1.13

References:
* Halestrap AP. The SLC16 gene family - structure, role and regulation in health and disease. Mol Aspects Med 34:337-49 (2013) doi:10.1016/j.mam.2012.05.003
